Organism: Colwellia psychrerythraea (strain 34H / ATCC BAA-681) (Vibrio psychroerythus)

Sub-pathway: L-glutamate and succinate from L-arginine
Step 4 of 5: N-succinylglutamate 5-semialdehyde dehydrogenase, gene astD (CPS_0634), UniProt Q488Y0, EC 1.2.1.71
  N-succinyl-L-glutamate 5-semialdehyde + NAD(+) + H2O = N-succinyl-L-glutamate + NADH + 2 H(+) [RHEA:10812]
  Function: Catalyzes the NAD-dependent reduction of succinylglutamate semialdehyde into succinylglutamate.
  Evidence for the pathway: by sequence model

Pathway: L-arginine degradation via AST pathway (amino-acid degradation) in Colwellia psychrerythraea (strain 34H / ATCC BAA-681) (Vibrio psychroerythus).
